Four androgen metabolism pathways to DHT synthesis
Roles for the Backdoor Pathway of Androgen Metabolism in Prostate Cancer Response to Castration and Drug Treatment. Michael V. Fiandalo, et al. Int J Biol Sci. 2014;10(6):596-601. PMC4062952, F1

Four androgen metabolism pathways to DHT synthesis. Pathway 1 is the 5α-reduction of T to DHT (dashed lines). Pathway 2 uses adrenal androgens, DHEA or ASD, to synthesize T or 5α-dione that are converted to DHT (faint gray long dashes). Pathway 3 is the cholesterol pathway (small gray dashes). Pathway 4 is the backdoor pathway of DHT synthesis using androstanediol instead of T to generate DHT (outlined in bold). Abiraterone inhibits 17α-hydroxylase and 17,20-lyase of CYP17A1 (relevant to Pathways 2 and 4) whereas TAK-700 or TOK-001 inhibit only 17,20-lyase (relevant to Pathway 2).

Candidate Homo sapiens genes, from OCR of the figure and alias matching: AKR1C2, CYP17A1, AKR1C3
